# FTH1 mutation
KEGG variant 2495v1, Homo sapiens
Type: Loss of function
Gene: FTH1  ferritin heavy chain

Variations
  mutations; OmimVar: 134770

Networks
  Ferroptosis (nt06525)

Diseases
  Hemochromatosis (H00211)

References
  Tian Y et al. FTH1 Inhibits Ferroptosis Through Ferritinophagy in the 6-OHDA Model of Parkinson's Disease. Neurotherapeutics 17:1796-1812 (2020) PMID:32959272
